PSG2 (pregnancy specific beta-1-glycoprotein 2)
Signalling relations curated in SPIKE. Organism: Homo sapiens.

- Interacts with: SMAD4 (Y2H) [PMID 15231748]